Curated chemical-gene interactions, Comparative Toxicogenomics Database
Organism: Gallus gallus

The compound results in decreased expression of mRNA:
- ADIPOR2, CDKN2B, CHAC1, COMTD1, CYP1A1, CYP2C18, DAP, DDT, DNAJA4, EGR1, FABP7, GADD45G, GLUL, HBA1, HMGCS1, HSP90AA1, HSPA2, IDI1, MOG, MSMO1, NSDHL, PDK4, PSAP, PTPRR, RDH12, RHOB, SQLE, STK26 (PMID 19162173)
- ALDH1L2, APOV1, CA2, CCNG2, CHIA, CRYBA2, FBN2, HBA2, HBD, HKDC1, HMGCR, NR1D2, PDAP1, SLC4A1, TSPO2, UBXD2, VPS29, ZCCHC11 (PMID 17560707)
- ACTB, CYP3A7 (PMID 19167519)

The compound results in increased expression of mRNA:
- ACSL1, BLB1, CAMKK2, CCN3, CKAP2, CNDP2, CRYAB, CYP8B, EGR1, GSTO1, HSPB9, IGFBP2, IL20RA, MGP, MT2A, PANK1, PCNA, PELO, PPP2R2D, SLC16A1 (PMID 17560707)
- ABCG2, GCHFR, GSTT1, IGFBP1, PBLD, SERPINA3, SRL (PMID 19162173)
- ACAA1, ACOX1, EHHADH, FABP1, ME1 (PMID 18565798)
- CYP1A5, LBFABP (PMID 19617454)
- CYP1A1 (PMID 19167519)

The compound results in decreased expression of protein:
- PRKCB, PRKCG (PMID 19945530)

Interactions in context:
- the compound promotes the reaction [Tetrachlorodibenzodioxin results in decreased expression of ACTB mRNA] (PMID 19167519)
- the compound binds to and results in increased activity of AR protein (PMID 33049310)
- the compound inhibits the reaction [Tetrachlorodibenzodioxin results in decreased expression of CYP3A7 mRNA] (PMID 19167519)
- [Tetrachlorodibenzodioxin co-treated with the compound] results in increased expression of CYP4V2 mRNA (PMID 19167519)

Effects on cell and tissue processes:
- the compound promotes the reaction [Glutamic Acid results in increased glutathione metabolic process], in Cerebellum, Interneurons, Cells, Cultured (PMID 33497742)
- the compound promotes the reaction [[Glutamic Acid results in increased glutathione metabolic process] which results in decreased abundance of Glutathione], in Cerebellum, Interneurons, Cells, Cultured (PMID 33497742)
- the compound results in increased glutathione metabolic process, in Cerebellum, Interneurons, Cells, Cultured (PMID 33497742)
- [the compound results in increased glutathione metabolic process] which results in decreased abundance of Glutathione, in Cerebellum, Interneurons, Cells, Cultured (PMID 33497742)
- CGP 39551 inhibits the reaction [the compound promotes the reaction [Glutamic Acid results in increased negative regulation of cellular metabolic process]], in Cerebellum, Interneurons, Cells, Cultured (PMID 33497742)
- CGP 39551 inhibits the reaction [the compound results in increased negative regulation of cellular metabolic process], in Cerebellum, Interneurons, Cells, Cultured (PMID 33497742)
- Dizocilpine Maleate inhibits the reaction [the compound promotes the reaction [Glutamic Acid results in increased negative regulation of cellular metabolic process]], in Cerebellum, Interneurons, Cells, Cultured (PMID 33497742)
- Dizocilpine Maleate inhibits the reaction [the compound results in increased negative regulation of cellular metabolic process], in Cerebellum, Interneurons, Cells, Cultured (PMID 33497742)
- Glutamic Acid promotes the reaction [the compound results in increased negative regulation of cellular metabolic process], in Cerebellum, Interneurons, Cells, Cultured (PMID 33497742)
- the compound promotes the reaction [Glutamic Acid results in increased negative regulation of cellular metabolic process], in Cerebellum, Interneurons, Cells, Cultured (PMID 33497742)
- the compound results in increased negative regulation of cellular metabolic process, in Cerebellum, Interneurons, Cells, Cultured (PMID 33497742)
- Dizocilpine Maleate inhibits the reaction [the compound promotes the reaction [Glutamic Acid results in increased positive regulation of cytosolic calcium ion concentration]], in Cerebellum, Interneurons, Cells, Cultured (PMID 33497742)
- the compound promotes the reaction [Glutamic Acid results in increased positive regulation of cytosolic calcium ion concentration], in Cerebellum, Interneurons, Cells, Cultured (PMID 33497742)

Compound: perfluorooctane sulfonic acid (MeSH C076994)
